A lipid-related gene of Mus musculus (LIPID MAPS Proteome Database).

Function: Receptor for prostacyclin (prostaglandin I2 or PGI2). The activity of this receptor is mediated by G(s) proteins which activate adenylate cyclase.
Ptm: Isoprenylation does not influence ligand binding but is required for efficient coupling to the effectors adenylyl cyclase and phospholipase C. {ECO:0000269 PubMed:10446129}.
Similarity: Belongs to the G-protein coupled receptor 1 family. {ECO:0000255 PROSITE-ProRule:PRU00521}.
Subcellular Location: Cell membrane; Multi-pass membrane protein.
Subunit: Interacts (non-isoprenylated C-terminus) with PDZK1. {ECO:0000269 PubMed:23457445}.
KEGG pathways: Platelet activation; Vascular smooth muscle contraction
GO function: G-protein coupled receptor activity (IEA)
GO process: adenylate cyclase-activating G-protein coupled receptor signaling pathway (IMP); negative regulation of platelet-derived growth factor receptor signaling pathway (IMP); negative regulation of smooth muscle cell proliferation (IMP); positive regulation of cAMP biosynthetic process (IMP); positive regulation of cAMP-mediated signaling (IMP); response to lipopolysaccharide (IMP)
GO component: cytosol (IEA); integral component of membrane (IEA); plasma membrane (IEA)
Domains: G protein-coupled receptor, rhodopsin-like; GPCR, rhodopsin-like, 7TM; Prostacyclin (prostanoid IP) receptor; Prostanoid receptor

Name of this entry: Ptgir, prostaglandin I receptor (IP) (Mus musculus).